Ortholog: GA4 desaturase
KEGG ortholog K12920
Symbol: DES

## Reactions catalysed
  Gibberellin A4 <=> Gibberellin A7 (R06617)

## Pathways
  Diterpenoid biosynthesis (map00904)
  Biosynthesis of secondary metabolites (map01110)
